OapR - Ralstonia
Ralstonia, RegPrecise 3

Biological process: Gamma-aminobutyrate utilization
Regulator family: GntR/MocR
Regulator type: Transcription factor
Genomes: Cupriavidus taiwanensis (2 genes); Ralstonia eutropha JMP134 (2 genes); Ralstonia metallidurans CH34 (2 genes); Ralstonia solanacearum GMI1000 (2 genes); Ralstonia eutropha H16 (2 genes); Ralstonia pickettii 12J (2 genes)
Most common sites: GCCTGTACGGTC-(11)-AACTGTACGGTA-(15)-GACTGTATATTT, TCCTGTACGGTT-(11)-AACTGTACGGTA-(15)-GACTGTATATTT, ACCTGTACGGTT-(11)-AACTGTACGGTA-(15)-GACCGTATATTC, ACCTATACAGTT-(15)-ATCTGTGCATGT-(15)-CTCTGTACAGTT, GCCTGTACGGTT-(11)-AACTGCACGGTA-(15)-GACTGTATATTT, GCCTATACAGTT-(15)-ATCTGTGCATGT-(15)-CTCTGTACAGTT

Regulated gene orthologs, most conserved first:
- oapT (Omega-amino acid--pyruvate aminotransferase (EC 2.6.1.18), PLP dependent): 6 of 6 genomes (RALTA_A0212, Reut_A0248, Rmet_0205, RS02393, H16_A0272, Rpic_4273)
- oapD (Predicted NAD-dependent succinate-semialdehyde dehydrogenase (EC 1.2.1.16)): 6 of 6 genomes (RALTA_A0213, Reut_A0249, Rmet_0206, RS02392, H16_A0273, Rpic_4274)
